The Virulence-associated Protein (plasmid) (VapA/B) Family (TC 1.A.150)
============================================================

Transporter Classification Database family. Class 1: Channels/Pores; subclass 1.A: α-Type Channels. 4 transport systems.

1.A.150.1.1  The Virulence-associated Protein (VAP) of 189 aas with 1 - 4 TMSs in a 1 (N-terminal) plus possibly 3 peaks of low hydrophobicity. See family description (Nehls et al. 2024).
  Example: VapA of Prescottella (Rhodococcus) equi
  Protein: UPH44303.1 - virulence-associated protein VapA (plasmid) - Prescottella equi - 3 TMS

1.A.150.1.2  VapA/VapB family virulence-associated protein of 170 aas and between 1 and 4 TMSs.
  Example: Vap Protein of Methanothrix sp.
  Protein: MEI6105130.1 - MAG: VapA/VapB family virulence-associated protein - Methanothrix sp. - 3 TMS

1.A.150.1.3  VapA/VapB family virulence-associated protein of 146 aas and up to 4 TMSs of low hydrdrophobicity.
  Example: VappA/VapB of Caproicibacter fermentans
  Protein: WP_066650036.1 - VapA/VapB family virulence-associated protein - Caproicibacter fermentans - 2 TMS

1.A.150.1.4  VapA/VapB family virulence-associated protein of 143 aas and 2 or more TMSs.
  Example: VapA of Oerskovia sp
  Protein: WP_138827124.1 - VapA/VapB family virulence-associated protein - Oerskovia sp. KBS0722 - 2 TMS